fusaric acid biosynthesis (MetaCyc pathway)

5 reactions in ModelSEED biochemistry, ordered through shared intermediates.

1. methyl fusarate => Fusaric acid
  unnamed reaction, rxn41898
2. Fusaric acid <=> 2 H+ + 9,10-dehydrofusarate
  unnamed reaction, rxn42438; dG'0 2.7 +/- 0.6 kcal/mol (eQuilibrator)
3. 3 NADPH + 3 Acetyl-CoA + 2 H+ + ACP <=> H2O + 3 NADP + 3 CoA + CO2 + CPD-18035
  fusaric acid polyketide synthase, rxn42374
4. NH3 + Oxaloacetate + CPD-18035 <=> 3 H2O + Fusaric acid + ACP
  unnamed reaction, rxn43918
5. Fusaric acid => fusarinolate
  unnamed reaction, rxn45888

Classes: Polyketide Biosynthesis; Secondary Metabolite Biosynthesis